# RutR regulon

Organism: Pseudomonas syringae pv. tomato str. DC3000
Source: RegPrecise 3
Regulator type: Transcription factor
Regulation mode: repressor
Size: 12 genes in 4 operons
Method: comparative genomics reconstruction; positions are relative to the first gene's start codon

Regulated operons:
- tsx. Site: AGCTGACCAGACAGACAAAA at -98 (score 5.4). Genes: tsx (PSPTO3671): Nucleoside-binding outer membrane protein.
- COG0726-pucL-allC-allA-COG3748. Site: AACTGACCAGTCAGGCAGGT at -169 (score 6). Genes: COG0726 (PSPTO3666): putative polysaccharide deacetylase family protein; pucL (PSPTO3667): Uricase (EC 1.7.3.3); allC (PSPTO3668): Allantoicase (EC 3.5.3.4); allA (PSPTO3669): Ureidoglycolate hydrolase (EC 3.5.3.19); COG3748 (PSPTO3670): hypothetical protein, COG3748.
- ppuA-ppuC-ppuD. Site: ACCTGACCCATTGGCCAGGA at -64 (score 5.6). Genes: ppuA (PSPTO0769): Predicted ABC transporter, ATP-binding protein; ppuC (PSPTO0768): Predicted ABC transporter, permease protein; ppuD (PSPTO0767): Predicted ABC transporter, inner membrane protein precursor.
- pbuT-rutR-COG1739. Site: ACCTGAGCAGGTGGACAGTT at -83 (score 5.1). Genes: pbuT (PSPTO0772): Xanthine/uracil permease; rutR (PSPTO0771): Transcriptional regulator RutR of pyrimidine catabolism, TetR family; COG1739 (PSPTO0770): hypothetical protein, COG1739.

Biological process: Pyrimidine utilization
Effector: Uracil
Regulator family: TetR
Regulator locus tag: PSPTO0771
Regulog: RutR - Pseudomonadaceae
